Reaction: 1,2-Diacyl-sn-glycerol(16:1(9Z)/16:3(6Z,9Z,12Z)) (MNXM1091522) + Digalactosyl-diacylglycerol(n-C16 1) (MNXM147087) = 1,2-Diacyl-3-O-galactosyl-sn-glycerol(16:1(9Z)/16:3(6Z,9Z,12Z)) (MNXM1093368) + 1,2-Diacyl-3-beta-D-galactosyl-sn-glycerol (n-C16 1) (MNXM146469)
Not balanced or not checked.

The same reaction in each source database:
- BiGG: Digalactosyl-diacylglycerol(n-C16 1) + 1,2-Diacyl-sn-glycerol(16:1(9Z)/16:3(6Z,9Z,12Z)) = 1,2-Diacyl-3-beta-D-galactosyl-sn-glycerol (n-C16 1) + 1,2-Diacyl-3-O-galactosyl-sn-glycerol(16:1(9Z)/16:3(6Z,9Z,12Z))

Names: Galactolipid galactosyltransferase(16:1(9Z)/16:1(9Z))

Source identifiers: BiGG GGGT_HDE_HDE_14_h
MetaNetX MNXR157646
